Organism: Drosophila melanogaster
Source: miRTarBase
Content: experimentally tested microRNA to target interactions; genes are those of the organism named

Repressed targets with strong evidence (7):
- bap (bagpipe): GFP reporter assay (site augucccauagcuuua); PMID 15723116
- BobA (Brother of Bearded A): GFP reporter assay; Reporter assay; PMID 15833912, 16330759
- E(spl)m4-BFM (Enhancer of split m4, Bearded family member): Reporter assay; PMID 16330759
- E(spl)m5-HLH (Enhancer of split m5, helix-loop-helix): GFP reporter assay; Reporter assay; GFP reporter assay, Reporter assay; PMID 15833912, 16330759
- E(spl)malpha-BFM (Enhancer of split malpha, Bearded family member): GFP reporter assay; Reporter assay; GFP reporter assay, Reporter assay; PMID 15833912, 16330759
- E(spl)mgamma-HLH (Enhancer of split mgamma, helix-loop-helix): GFP reporter assay; Reporter assay; GFP reporter assay, Reporter assay; PMID 15833912, 16330759
- l(1)MZ4 (lethal (1) MZ4): GFP reporter assay; PMID 15833912

microRNA: dme-miR-79-3p
